Pathway: 1,4-dihydroxy-2-naphthoate biosynthesis
Organism: Shewanella pealeana (strain ATCC 700345 / ANG-SQ1)

Class: Quinol/quinone metabolism

Sub-pathway: 1,4-dihydroxy-2-naphthoate from chorismate
Step 2 of 7: 2-succinyl-5-enolpyruvyl-6-hydroxy-3-cyclohexene-1-carboxylate synthase, gene menD (Spea_3971), UniProt A8H9P4, EC 2.2.1.9
  isochorismate + 2-oxoglutarate + H(+) = 5-enolpyruvoyl-6-hydroxy-2-succinyl-cyclohex-3-ene-1-carboxylate + CO2 [RHEA:25593]
  Cofactors: Mg(2+), Mn(2+), thiamine diphosphate
  Evidence for the pathway: by sequence model
